Betahistine hydrochloride (USP)
KEGG drug D03102
Also called: Serc (TN)

Properties
- Formula: C8H12N2. 2HCl
- Exact mass: 208.0534
- Mol weight: 209.11

Efficacy
- Antivertigo, Vasodilator, Antihistaminic

Targets
- HRH1
- HRH3

Pathways of the targets
- Calcium signaling pathway (hsa04020)
- Neuroactive ligand-receptor interaction (hsa04080)

Interactions
- Drug interaction

Class
- Anti-allergic agent
- DG01557  Histamine receptor antagonist
- DG01556  Histamine receptor H3 antagonist

Classification
- Anatomical Therapeutic Chemical (ATC) classification > N NERVOUS SYSTEM > N07 OTHER NERVOUS SYSTEM DRUGS > N07C ANTIVERTIGO PREPARATIONS > N07CA Antivertigo preparations > N07CA01 Betahistine
- Drug groups > Anti-allergic agent > DG01557  Histamine receptor antagonist > DG01556  Histamine receptor H3 antagonist > DG01004  Betahistine
- Target-based classification of drugs > G Protein-coupled receptors > Rhodopsin family > Histamine > HRH1
- Target-based classification of drugs > G Protein-coupled receptors > Rhodopsin family > Histamine > HRH3

Comment
- ATC code: N07CA01
- Chemical structure group: DG01004
- Product (DG01004): D01592<JP>

Cross-references
- CAS: 5579-84-0
- PubChem: 17397257
- LigandBox: D03102
- NIKKAJI: J237.560E
